MetaCyc pathway: bis(guanylyl molybdenum cofactor) biosynthesis

2 reactions in ModelSEED biochemistry, ordered through shared intermediates.

1. rxn41683 | unnamed reaction | H+ + Molybdopterin + Molybdoenzyme molybdenum cofactor => H2O + bis(molybdenum cofactor)
2. rxn44539 | unnamed reaction | 2 GTP + 2 H+ + bis(molybdenum cofactor) <=> 2 PPi + Mo(Dtpp-mGDP)2 | EC 2.7.7.77

Classes: Cofactor, Prosthetic Group, Electron Carrier, and Vitamin Biosynthesis